Fars2 (MGI:MGI:1917205)
GO-CAM causal activity model. Organism: Mus musculus.

Other statements:
- Fars2 (located in mitochondrion) [PMID 18614015]